Osteoclast differentiation
Impact of cytokines and T lymphocytes upon osteoclast differentiation and function. Matthew T Gillespie. Arthritis Res Ther. 2007;9(2):103-103. PMC1906805, F1

Osteoclast differentiation. Cells of the mylomonocytic lineage (appropriate sources for in vitro differentiation are cells from bone marrow, monocytes, spleen or RAW 264.7 cells) under the influence of macrophage-colony stimulating factor (M-CSF) and receptor activator of NFκB ligand (RANKL) differentiate into osteoclasts. Depicted above this differentiation pathway is the potential role for T lymphocytes in enhancing or fulfilling this process. Upon activation of osteoclasts following engagement of the T cell receptor (TCR), T lymphocytes may produce several factors that promote osteoclast formation (RANKL and IL-7) or the production of RANKL by fibroblast and stromal cells (for example, IL-1, IL-6, IL-17). Below the differentiation pathway, the inhibitory actions of T lymphocytes are presented. T lymphocytes produce a vast array of inhibitory molecules, and several of these are elevated in response to IL-4, IL-12, IL-15, IL-18, IL-23 and osteoprotegerin (OPG). GM-CSF, granulocyte macrophage-colony stimulating factor; sFRP, secreted Frizzled-related protein; OCIL, osteoclast inhibitory lectin.
